Reactions with no subsystem in Corynebacterium striatum (part 5 of 8)
Subsystem of iCstr1115FB23 (BioModels MODEL2304270002), a genome-scale metabolic model of Corynebacterium striatum. It holds 1047 reactions and 419 genes.

- ATP + D-Glucose + H2O -> ADP + D-Glucose + H+ + Phosphate in the default. D-glucose transport via ABC system (EC 3.6.3.17), encoded by I6I72_RS03935 [I6I72_03935] or (I6I72_RS03940 [I6I72_03940] and I6I72_RS03950 [I6I72_03950] and I6I72_RS03945 [I6I72_03945]). MetaNetX MNXR100236.
- D-Mannose <-> D-Glucose in the default. Manose epimerase, no gene assigned.
- D-Glucose + Phosphoenolpyruvate -> D-Glucose 6-phosphate + Pyruvate in the default. D-glucose transport via PEP:Pyr PTS, encoded by I6I72_RS09045 [I6I72_09045] or (I6I72_RS12560 [I6I72_12560] and ptsP [I6I72_12575]). MetaNetX MNXR100237.
- D-Glucose 6-phosphate + NADP+ <-> 6-phospho-D-glucono-1,5-lactone + H+ + NADPH in the default. Glucose 6-phosphate dehydrogenase (EC 1.1.1.363, 1.1.1.49), encoded by zwf [I6I72_00695]. Rhea 15841, 15842; KEGG R00835; MetaNetX MNXR99907.
- D-Glucose 6-phosphate -> 1D-myo-Inositol 1-phosphate in the default. Myo Inositol 1 phosphate synthase (EC 5.5.1.4), encoded by I6I72_RS03535 [I6I72_03535]. MetaNetX MNXR101571.
- D-Glucose 6-phosphate + UDPglucose -> H+ + Alpha,alpha'-Trehalose 6-phosphate + UDP in the default. Alpha,alpha-trehalose-phosphate synthase (UDP-forming) (EC 2.4.1.15), encoded by I6I72_RS09445 [I6I72_09445]. Rhea 18889, 18890; KEGG R00836, R06043; MetaNetX MNXR143415.
- ATP + L-Glutamine + H2O -> ADP + L-Glutamine + H+ + Phosphate in the default. L-glutamine transport via ABC system (EC 3.6.3.21), encoded by ccmA [I6I72_09400] or I6I72_RS12860 [I6I72_12860] or I6I72_RS13285 [I6I72_13285] or I6I72_RS13280 [I6I72_13280] or (I6I72_RS09070 [I6I72_09070] and I6I72_RS02805 [I6I72_02805]) or (I6I72_RS12485 [I6I72_12485] and I6I72_RS13280 [I6I72_13280]) or (I6I72_RS12485 [I6I72_12485] and gluC [I6I72_12490] and I6I72_RS12495 [I6I72_12495] and gluA [I6I72_12500]). Rhea 29895, 29896; MetaNetX MNXR100258.
- L-Glutamine (gln__L_e) <-> L-Glutamine (gln__L_p) in the default. L-glutamine transport via diffusion (extracellular to periplasm), no gene assigned. MetaNetX MNXR100259.
- ATP + L-Glutamine + H2O -> ADP + L-Glutamine + H+ + Phosphate in the default. L-glutamine transport via ABC system (periplasm) (EC 3.6.3.21), encoded by (I6I72_RS13285 [I6I72_13285] and I6I72_RS13280 [I6I72_13280]) or (I6I72_RS13290 [I6I72_13290] and ftsE [I6I72_03185]) or (I6I72_RS13290 [I6I72_13290] and I6I72_RS13280 [I6I72_13280]) or (I6I72_RS12485 [I6I72_12485] and I6I72_RS13290 [I6I72_13290] and ftsE [I6I72_03185]). Rhea 29895, 29896; MetaNetX MNXR100258.
- ATP + L-Glutamate + H2O -> ADP + L-Glutamate + H+ + Phosphate in the default. L-glutamate transport via ABC system (EC 3.6.3.21), encoded by I6I72_RS12860 [I6I72_12860] or I6I72_RS13285 [I6I72_13285] or I6I72_RS13280 [I6I72_13280] or (I6I72_RS13285 [I6I72_13285] and I6I72_RS13280 [I6I72_13280]). Rhea 29035, 29036; MetaNetX MNXR100299.
- L-Glutamate (glu__L_e) + H+ (h_e) -> L-Glutamate (glu__L_c) + H+ (h_c) in the default. L glutamate transport via proton symport  reversible, encoded by I6I72_RS02015 [I6I72_02015]. MetaNetX MNXR100300.
- L-Glutamate (glu__L_e) + Sodium (na1_e) -> L-Glutamate (glu__L_c) + Sodium (na1_c) in the default. Na+/glutamate symport, encoded by gltS [I6I72_09015] or I6I72_RS03235 [I6I72_03235]. Rhea 29031, 29032; MetaNetX MNXR100285.
- L-Glutamate (glu__L_e) <-> L-Glutamate (glu__L_p) in the default. L-glutamate transport via diffusion (extracellular to periplasm), no gene assigned. MetaNetX MNXR100301.
- ATP + L-Glutamate + H2O -> ADP + L-Glutamate + H+ + Phosphate in the default. L-glutamate transport via ABC system (periplasm) (EC 3.6.3.21), encoded by I6I72_RS12485 [I6I72_12485] or gluA [I6I72_12500] or (I6I72_RS12485 [I6I72_12485] and I6I72_RS12860 [I6I72_12860]) or (I6I72_RS12485 [I6I72_12485] and gluA [I6I72_12500]). Rhea 29035, 29036; MetaNetX MNXR100299.
- L-Glutamate (glu__L_p) + Sodium (na1_p) -> L-Glutamate (glu__L_c) + Sodium (na1_c) in the default. Na+/glutamate symport (periplasm), encoded by gltS [I6I72_09015]. Rhea 29031, 29032; MetaNetX MNXR100285.
- D-Glyceraldehyde (glyald_e) <-> D-Glyceraldehyde (glyald_c) in the default. Glyceraldehyde facilitated diffusion, encoded by I6I72_RS08445 [I6I72_08445]. MetaNetX MNXR100311.
- ATP + Glycine betaine + H2O -> ADP + Glycine betaine + H+ + Phosphate in the default. Glycine betaine transport via ABC system, encoded by I6I72_RS08950 [I6I72_08950] or (I6I72_RS08950 [I6I72_08950] and I6I72_RS08955 [I6I72_08955] and I6I72_RS08960 [I6I72_08960] and I6I72_RS08965 [I6I72_08965]). Rhea 32783, 32784; MetaNetX MNXR100314.
- Glycine betaine + H2O + O2 -> N,N-Dimethylglycine + Formaldehyde + Hydrogen peroxide in the default. Glycine betaine demethylase, no gene assigned.
- N,N-Dimethylglycine + H2O + NAD+ <-> Formaldehyde + H+ + NADH + Sarcosine in the default. Dimethylglycine dehydrogenase, no gene assigned.
- Formaldehyde (fald_p) <-> Formaldehyde (fald_c) in the default. Formaldehyde transport via diffusion (periplasm), spontaneous (no gene). MetaNetX MNXR99238.
- Formaldehyde (fald_c) + H+ (h_p) -> Formaldehyde (fald_p) + H+ (h_c) in the default. Formaldehyde extrusion  pp, encoded by I6I72_RS08210 [I6I72_08210] or I6I72_RS04165 [I6I72_04165].
- Glycine betaine (glyb_c) + H+ (h_p) -> Glycine betaine (glyb_p) + H+ (h_c) in the default. Glycine betaine transport via proton antiport (periplasm), encoded by I6I72_RS05235 [I6I72_05235].
- ATP + Glycine betaine + H2O -> ADP + Glycine betaine + H+ + Phosphate in the default. Glycine betaine transport via ABC system (periplasm), encoded by I6I72_RS12860 [I6I72_12860]. Rhea 32783, 32784; MetaNetX MNXR100314.
- Glycine betaine (glyb_e) <-> Glycine betaine (glyb_p) in the default. Glycine betaine transport via diffusion (extracellular to periplasm), no gene assigned. Rhea 28943, 28944; MetaNetX MNXR100317.
- Glycine betaine (glyb_e) + H+ (h_e) -> Glycine betaine (glyb_c) + H+ (h_c) in the default. Glycine betaine transport via proton symport, reversible, encoded by I6I72_RS02590 [I6I72_02590] or I6I72_RS10780 [I6I72_10780]. MetaNetX MNXR100315.
- ATP + Glycerol 3-phosphate + H2O -> ADP + Glycerol 3-phosphate + H+ + Phosphate in the default. Sn-Glycerol 3-phosphate transport via ABC system (EC 3.6.3.20), encoded by I6I72_RS03935 [I6I72_03935]. Rhea 21668, 21669; MetaNetX MNXR100320.
- Glycerol 3-phosphate + Ubiquinone-8 -> Dihydroxyacetone phosphate + Ubiquinol-8 in the default. Glycerol-3-phosphate dehydrogenase (ubiquinone-8), encoded by I6I72_RS08440 [I6I72_08440]. Rhea 28751, 28752; MetaNetX MNXR99880.
- Dihydroxyacetone phosphate + H2O -> Dihydroxyacetone + Phosphate in the default. Alkaline phosphatase (EC 3.1.3.1, 3.1.3.2), encoded by I6I72_RS00485 [I6I72_00485] or I6I72_RS00530 [I6I72_00530]. Rhea 51728, 51729; KEGG R01010; MetaNetX MNXR95764.
- Glycolate (glyclt_e) + H+ (h_e) -> Glycolate (glyclt_c) + H+ (h_c) in the default. Glycolate transport via proton symport, reversible, encoded by I6I72_RS01595 [I6I72_01595]. Rhea 29411, 29412; MetaNetX MNXR100334.
- Glycolate (glyclt_e) <-> Glycolate (glyclt_p) in the default. Glycolate transport via diffusion (extracellular to periplasm), no gene assigned. Rhea 29447, 29448; MetaNetX MNXR100333.
- Glycolate (glyclt_p) + H+ (h_p) -> Glycolate (glyclt_c) + H+ (h_c) in the default. Glycolate transport via proton symport, reversible (periplasm), encoded by I6I72_RS01595 [I6I72_01595]. Rhea 29411, 29412; MetaNetX MNXR100334.
- Glycolate (glyclt_p) + Sodium (na1_p) -> Glycolate (glyclt_c) + Sodium (na1_c) in the default. Glycolate transport via sodium symport (periplasm), encoded by I6I72_RS02985 [I6I72_02985]. MetaNetX MNXR100335.
- Glycerol (glyc_c) <-> Glycerol (glyc_e) in the default. Glycerol transport via channel, encoded by I6I72_RS08445 [I6I72_08445]. Rhea 29675, 29676; MetaNetX MNXR100343.
- L glycinylglutamine (glygln_e) <-> L glycinylglutamine (glygln_p) in the default. L Glycinylglutamine transport via diffusion  extracellular to periplasm, no gene assigned.
- ATP + L glycinylglutamine + H2O -> ADP + L glycinylglutamine + H+ + Phosphate in the default. L Glycinylglutamine  Gly Gln  transport via ABC system  periplasm, encoded by (I6I72_RS10795 [I6I72_10795] and I6I72_RS10800 [I6I72_10800]) or (I6I72_RS10795 [I6I72_10795] and I6I72_RS10800 [I6I72_10800] and I6I72_RS10805 [I6I72_10805]).
- L glycinylglutamine + H2O -> L-Glutamine + Glycine in the default. Aminopeptidase  Gly Gln, encoded by I6I72_RS11485 [I6I72_11485].
- ATP + Gly-Gln + H2O -> ADP + Gly-Gln + H+ + Phosphate in the default. Dipeptide transport via ABC system gly-gln, encoded by I6I72_RS10520 [I6I72_10520].
- L glycinylglutamate (glyglu_e) <-> L glycinylglutamate (glyglu_p) in the default. L Histidinylglycine transport via diffusion  extracellular to periplasm, no gene assigned.
- ATP + L glycinylglutamate + H2O -> ADP + L glycinylglutamate + H+ + Phosphate in the default. L Glycinylglutamate  Gly Glu  transport via ABC system  periplasm, encoded by (I6I72_RS10795 [I6I72_10795] and I6I72_RS10800 [I6I72_10800]) or (I6I72_RS10795 [I6I72_10795] and I6I72_RS10800 [I6I72_10800] and I6I72_RS10805 [I6I72_10805]).
- L glycinylglutamate + H2O -> L-Glutamate + Glycine in the default. Aminopeptidase  Gly Glu, encoded by I6I72_RS11485 [I6I72_11485].
- ATP + Glycine-glycine-glutamine tripeptide + H2O -> ADP + Glycine-glycine-glutamine tripeptide + H+ + Phosphate in the default. Tripeptide transport, encoded by I6I72_RS10520 [I6I72_10520].
- Glycine-glycine-glutamine tripeptide + H2O -> L-Glutamine + 2 Glycine in the default. Aminopeptidase, encoded by I6I72_RS13265 [I6I72_13265].
- Glycylglycine (glygly_e) <-> Glycylglycine (glygly_p) in the default. L Glycinylglycine transport via diffusion  extracellular to periplasm, no gene assigned.
- ATP + Glycylglycine + H2O -> ADP + Glycylglycine + H+ + Phosphate in the default. L Glycinilglycine  Gly Gly  transport via ABC system  periplasm, encoded by (I6I72_RS10795 [I6I72_10795] and I6I72_RS10800 [I6I72_10800]) or (I6I72_RS10795 [I6I72_10795] and I6I72_RS10800 [I6I72_10800] and I6I72_RS10805 [I6I72_10805]).
- Glycylglycine + H2O -> 2 Glycine in the default. Hydrolysis of glycylycine for uptake, encoded by I6I72_RS11485 [I6I72_11485]. MetaNetX MNXR100345.
- ATP + Gly-Leu + H2O -> ADP + Gly-Leu + Phosphate + H+ in the default. Gly-Leu ABC transporters, encoded by I6I72_RS10520 [I6I72_10520].
- L Glycinylmethionine (glymet_e) <-> L Glycinylmethionine (glymet_p) in the default. L Glycinylmethionine transport via diffusion  extracellular to periplasm, no gene assigned.
- ATP + L Glycinylmethionine + H2O -> ADP + L Glycinylmethionine + H+ + Phosphate in the default. L Glycinylmethionine  Gly Met  transport via ABC system  periplasm, encoded by (I6I72_RS10795 [I6I72_10795] and I6I72_RS10800 [I6I72_10800]) or (I6I72_RS10795 [I6I72_10795] and I6I72_RS10800 [I6I72_10800] and I6I72_RS10805 [I6I72_10805]).
- L Glycinylmethionine + H2O -> Glycine + L-Methionine in the default. Aminopeptidase  Gly Met, encoded by I6I72_RS11485 [I6I72_11485].
- ATP + Gly-Met + H2O -> ADP + Gly-Met + H+ + Phosphate in the default. Dipeptide transport via ABC system gly-met, encoded by I6I72_RS10520 [I6I72_10520].
- Glycylphenylalanine (gly_phe__L_e) <-> Glycylphenylalanine (gly_phe__L_p) in the default. L GlyPhe transport via diffusion  extracellular to periplasm, no gene assigned.
- ATP + Glycylphenylalanine + H2O -> ADP + Glycylphenylalanine + H+ + Phosphate in the default. L Glycinilphenylalanin  Gly Phe  transport via ABC system  periplasm, encoded by (I6I72_RS10795 [I6I72_10795] and I6I72_RS10800 [I6I72_10800]) or (I6I72_RS10795 [I6I72_10795] and I6I72_RS10800 [I6I72_10800] and I6I72_RS10805 [I6I72_10805]).
- Glycylphenylalanine + H2O -> Glycine + L-Phenylalanine in the default. Hydrolysis of glycylphenylalanine (EC 3.4.11.2), encoded by I6I72_RS11485 [I6I72_11485]. MetaNetX MNXR143145.
- ATP + Glycylphenylalanine + H2O -> ADP + Glycylphenylalanine + Phosphate + H+ in the default. Gly-Phe ABC transporters, encoded by I6I72_RS10520 [I6I72_10520].
- L glycinylserine (glyser_e) <-> L glycinylserine (glyser_p) in the default. L Glycinylserine transport via diffusion  extracellular to periplasm, no gene assigned.
- ATP + L glycinylserine + H2O -> ADP + L glycinylserine + H+ + Phosphate in the default. L Glycinylserine  Gly Ser  transport via ABC system  periplasm, encoded by (I6I72_RS10795 [I6I72_10795] and I6I72_RS10800 [I6I72_10800]) or (I6I72_RS10795 [I6I72_10795] and I6I72_RS10800 [I6I72_10800] and I6I72_RS10805 [I6I72_10805]).
- L glycinylserine + H2O -> Glycine + L-Serine in the default. Aminopeptidase  Gly Ser, encoded by I6I72_RS11485 [I6I72_11485].
- ATP + Gly-Tyr + H2O -> ADP + Gly-Tyr + Phosphate + H+ in the default. Gly-Try ABC transporters, encoded by I6I72_RS10520 [I6I72_10520].
- ATP + Glycine + H2O -> ADP + Glycine + H+ + Phosphate in the default. Glycine transport via ABC system, encoded by I6I72_RS12860 [I6I72_12860] or I6I72_RS13285 [I6I72_13285] or I6I72_RS13280 [I6I72_13280]. MetaNetX MNXR100367.
- Glycine (gly_e) + Sodium (na1_e) -> Glycine (gly_c) + Sodium (na1_c) in the default. Glycine transport via sodium symport, encoded by I6I72_RS09770 [I6I72_09770]. MetaNetX MNXR100351.
- 6-Phospho-D-gluconate + H2O -> D-Gluconate + Phosphate in the default. Phosphogluconate phosphatase, encoded by I6I72_RS00485 [I6I72_00485].
- ATP + Reduced glutathione + H2O -> ADP + Reduced glutathione + H+ + Phosphate in the default. Glutathione transport, encoded by I6I72_RS05865 [I6I72_05865] or (I6I72_RS13285 [I6I72_13285] and I6I72_RS05980 [I6I72_05980]) or (I6I72_RS13285 [I6I72_13285] and I6I72_RS13280 [I6I72_13280]) or (I6I72_RS09965 [I6I72_09965] and I6I72_RS09970 [I6I72_09970] and I6I72_RS09975 [I6I72_09975] and I6I72_RS09980 [I6I72_09980]).
- GTP + 3 H2O -> 2 5 Diamino 6 hydroxy 4 5 phosphoribosylamino pyrimidine + Formate + 2 H+ + Diphosphate in the default. GTP cyclohydrolase II, encoded by I6I72_RS00760 [I6I72_00760]. MetaNetX MNXR100454.
- 2 5 Diamino 6 hydroxy 4 5 phosphoribosylamino pyrimidine + H2O + H+ -> 5-Amino-6-(5'-phosphoribosylamino)uracil + Ammonium in the default. Diaminohydroxyphosphoribosylaminopyrimidine deaminase, encoded by ribD [I6I72_00770]. MetaNetX MNXR97430.
- GTP + 2 H2O -> GMP + 2 H+ + 2 Phosphate in the default. GTP diphosphohydrolase (EC 3.6.1.5), encoded by I6I72_RS13095 [I6I72_13095]. MetaNetX MNXR100458.
- GTP + H2O + H+ -> Ammonium + XTP in the default. GTP amine hydrolysis (spontaneous), spontaneous (no gene). MetaNetX MNXR100459.
- Guanine (gua_e) + H+ (h_e) -> Guanine (gua_c) + H+ (h_c) in the default. Guanine reversible transport via proton symport, encoded by I6I72_RS03030 [I6I72_03030]. MetaNetX MNXR100466.
- CO2 + H2O <-> Carbonic acid in the default. Carboxylic acid dissociation, encoded by I6I72_RS09355 [I6I72_09355]. MetaNetX MNXR138493.
- H+ + Bicarbonate <-> Carbonic acid in the default. Carboxylic acid dissociation, spontaneous (no gene). MetaNetX MNXR138494.
- Hydrogen peroxide (h2o2_e) <-> Hydrogen peroxide (h2o2_p) in the default. Hydrogen peroxide transport via diffusion (external), spontaneous (no gene). MetaNetX MNXR98640.
- H2O (h2o_e) <-> H2O (h2o_c) in the default. H2O transport via diffusion, spontaneous (no gene). Rhea 29667, 29668; MetaNetX MNXR98641.
- H2O (h2o_e) <-> H2O (h2o_p) in the default. H2O transport via diffusion (extracellular to periplasm), spontaneous (no gene). Rhea 29667, 29668; MetaNetX MNXR98641.
- H2O (h2o_p) <-> H2O (h2o_c) in the default. H2O transport via diffusion (periplasm), spontaneous (no gene). Rhea 29667, 29668; MetaNetX MNXR98641.
- S 3 hydroxy 9Z hexadecenyl CoA + NAD+ -> 3 oxo 9Z hexadecenyl CoA + H+ + NADH in the default. 3 hydroxyacyl CoA dehydrogenase  3 oxo  9Z  hexadecenyl CoA, encoded by I6I72_RS02425 [I6I72_02425].
- 3 oxo 9Z hexadecenyl CoA + CoA + 4 H+ -> Acetyl-CoA + Tetradecenoyl-CoA (n-C14:1CoA) in the default. Acetyl CoA C acyltransferase  cis tetradec 7 enoyl CoA, no gene assigned.
- S 3 hydroxy 7Z tetradecenyl CoA + NAD+ -> 3 oxo 7Z tetradecenyl CoA + H+ + NADH in the default. 3 hydroxyacyl CoA dehydrogenase  3 oxo  7Z  tetradecenyl CoA, encoded by I6I72_RS02425 [I6I72_02425].
- 3 oxo 7Z tetradecenyl CoA + H+ + NADPH <-> (R)-3-hydroxy-cis-myristol-7-eoyl-CoA + NADP+ in the default. R  Hydroxyacyl CoANADP oxidoreductase, no gene assigned.
- (R)-3-hydroxy-cis-myristol-7-eoyl-CoA + H2O -> 3 hydroxy cis myristol 7 en + CoA + H+ in the default. R hydroxy acyl CoA thioesterase  C141, encoded by I6I72_RS13045 [I6I72_13045].
- 3 hydroxy cis myristol 7 en (R_3hcmrs7e_p) <-> 3 hydroxy cis myristol 7 en (R_3hcmrs7e_c) in the default. R 3 Hydroxy acid transport diffusion C141   periplasm, no gene assigned.
- S 3 hydroxy 5Z dodedecenyl CoA + NAD+ -> 3 oxo 5Z dodedecenyl CoA + H+ + NADH in the default. 3 hydroxyacyl CoA dehydrogenase  3 oxo  5Z  dodedecenyl CoA, encoded by I6I72_RS02425 [I6I72_02425].
- 3 oxo 5Z dodedecenyl CoA + NADPH <-> (R)-Hydroxydodecanoyl-5-en-CoA + NADP+ + 3 H+ in the default. R  Hydroxyacyl CoANADP oxidoreductase, no gene assigned.
- (R)-Hydroxydodecanoyl-5-en-CoA + H2O -> 3 Hydroxydodecanoic 5 en acid + CoA in the default. R hydroxy acyl CoA thioesterase  C121, encoded by I6I72_RS13045 [I6I72_13045].
- 3 Hydroxydodecanoic 5 en acid + ATP + CoA -> (R)-Hydroxydodecanoyl-5-en-CoA + AMP + Diphosphate + H+ in the default. R 3 Hydroxyacid Acyl CoA Synthetase  C121, no gene assigned.
- 3-hydroxy-(5Z)-dodecenoyl-CoA + NAD+ -> 3 oxo 5Z tetradecenyl CoA + H+ + NADH in the default. 3 hydroxyacyl CoA dehydrogenase  3 oxo  5Z  tetradecenyl CoA, encoded by I6I72_RS02425 [I6I72_02425].
- 3 oxo 5Z tetradecenyl CoA + H+ + NADPH <-> 3 hydroxy 5Z tetradecenyl CoA + NADP+ in the default. R  Hydroxyacyl CoANADP oxidoreductase, no gene assigned.
- 3 hydroxy 5Z tetradecenyl CoA + H2O -> 3 hydroxy 5Z tetradecenic acid + CoA + H+ in the default. R hydroxy acyl CoA thioesterase  C141, encoded by I6I72_RS13045 [I6I72_13045].
- 3 hydroxy 5Z tetradecenic acid + ATP + CoA -> 3 hydroxy 5Z tetradecenyl CoA + AMP + Diphosphate in the default. R 3 Hydroxyacid Acyl CoA Synthetase  C141, no gene assigned.
- S 3 hydroxy 5Z 8Z tetradecedienyl CoA + NAD+ -> 3 oxo 5Z 8Z tetradec dienyl CoA + H+ + NADH in the default. 3 hydroxyacyl CoA dehydrogenase  3 oxo  5Z 8Z  tetradec dienyl CoA, encoded by I6I72_RS02425 [I6I72_02425].
- 3 oxo 5Z 8Z tetradec dienyl CoA + H+ + NADPH <-> 3 hydroxy 5Z 8Z tetradecedienyl CoA + NADP+ in the default. R  Hydroxyacyl CoANADP oxidoreductase, no gene assigned.
- 3 hydroxy 5Z 8Z tetradecedienyl CoA + H2O -> 3 hydroxy 5Z 8Z tetradecedienic acid + CoA + H+ in the default. R hydroxy acyl CoA thioesterase  C142, encoded by I6I72_RS13045 [I6I72_13045].
- 3 hydroxy 5Z 8Z tetradecedienic acid + ATP + CoA -> 3 hydroxy 5Z 8Z tetradecedienyl CoA + AMP + Diphosphate in the default. R 3 Hydroxyacid Acyl CoA Synthetase  C142, no gene assigned.
- S 3 hydroxy 6Z dodedecenyl CoA + NAD+ -> 3 oxo 6Z dodedecenyl CoA + H+ + NADH in the default. 3 hydroxyacyl CoA dehydrogenase  3 oxo  6Z  dodedecenyl CoA, encoded by I6I72_RS02425 [I6I72_02425].
- 3 oxo 6Z dodedecenyl CoA + H+ + NADPH <-> 3 hydroxy 6Z dodedecenyl CoA + NADP+ in the default. R  Hydroxyacyl CoANADP oxidoreductase, no gene assigned.
- 3 hydroxy 6Z dodedecenyl CoA + H2O -> 3 Hydroxydodecanoic 6 en acid + CoA + H+ in the default. R hydroxy acyl CoA thioesterase  C121d6, encoded by I6I72_RS13045 [I6I72_13045].
- 3 Hydroxydodecanoic 6 en acid + ATP + CoA -> 3 hydroxy 6Z dodedecenyl CoA + AMP + Diphosphate in the default. R 3 Hydroxyacid Acyl CoA Synthetase  C121d6, no gene assigned.
- 3 Hydroxy 4Z decenoyl CoA + NAD+ -> 3 oxo 4Z decenoyl CoA + H+ + NADH in the default. 3 hydroxyacyl CoA dehydrogenase  3 oxo  4Z  decenyl CoA, encoded by I6I72_RS02425 [I6I72_02425].
- 3 oxo 4Z decenoyl CoA + H+ + NADPH <-> 3 Hydroxy 4Z decenoyl CoA + NADP+ in the default. 3R  3 Hydroxyacyl CoANADP oxidoreductase, no gene assigned.
- 3 Hydroxy 4Z decenoyl CoA + H2O -> 3 Hydroxy 4Z decenic acid + CoA + H+ in the default. R hydroxy phenyl acyl CoA thioesterase  C101, encoded by I6I72_RS13045 [I6I72_13045].
- 3 Hydroxy 4Z decenic acid + ATP + CoA -> 3 Hydroxy 4Z decenoyl CoA + AMP + Diphosphate in the default. R 3 Hydroxyacid Acyl CoA Synthetase  C101, no gene assigned.
- 3 Hydroxy 4 acetylthiobutanoic acid (3h4atb_p) <-> 3 Hydroxy 4 acetylthiobutanoic acid (3h4atb_e) in the default. S 3 Hydroxyacetylthio acid transport diffusion C40  extracellularperiplasm, no gene assigned.
- (R)-3-Hydroxybutyryl-CoA <-> Crotonoyl-CoA + H2O in the default. (3R)-3-Hydroxybutanoyl-CoA hydro-lyase (EC 4.2.1.55), encoded by I6I72_RS07990 [I6I72_07990]. MetaNetX MNXR94890.
- (R)-3-Hydroxybutyryl-CoA + H2O -> (R)-3-Hydroxybutanoate + CoA + H+ in the default. R hydroxy acyl CoA thioesterase  C40, encoded by I6I72_RS13045 [I6I72_13045].
- 3-hydroxycinnamic acid (3hcinnm_e) <-> 3-hydroxycinnamic acid (3hcinnm_p) in the default. 3-hydroxycinnamic acid transport via diffusion (extracellular to periplasm), no gene assigned. MetaNetX MNXR100571.
- 3-hydroxycinnamic acid (3hcinnm_p) + H+ (h_p) -> 3-hydroxycinnamic acid (3hcinnm_c) + H+ (h_c) in the default. 3-hydroxycinnamic acid transport via proton symport, reversible (periplasm), encoded by I6I72_RS09470 [I6I72_09470]. MetaNetX MNXR100570.
- L histidinylglycine (hisgly_e) <-> L histidinylglycine (hisgly_p) in the default. L Histidinylglycine transport via diffusion  extracellular to periplasm, no gene assigned.
- ATP + H2O + L histidinylglycine -> ADP + H+ + L histidinylglycine + Phosphate in the default. L Histidinylglycine  His Gly  transport via ABC system  periplasm, encoded by (I6I72_RS10795 [I6I72_10795] and I6I72_RS10800 [I6I72_10800]) or (I6I72_RS10795 [I6I72_10795] and I6I72_RS10800 [I6I72_10800] and I6I72_RS10805 [I6I72_10805]).
- H2O + L histidinylglycine -> Glycine + L-Histidine in the default. Aminopeptidase  His Gly, encoded by I6I72_RS11485 [I6I72_11485].
- L histidinylhistidine (hishis_e) <-> L histidinylhistidine (hishis_p) in the default. L Histidinylhistidine transport via diffusion  extracellular to periplasm, no gene assigned.
- ATP + H2O + L histidinylhistidine -> ADP + H+ + L histidinylhistidine + Phosphate in the default. L Histidinylhistidine  His His  transport via ABC system  periplasm, encoded by (I6I72_RS10795 [I6I72_10795] and I6I72_RS10800 [I6I72_10800]) or (I6I72_RS10795 [I6I72_10795] and I6I72_RS10800 [I6I72_10800] and I6I72_RS10805 [I6I72_10805]).
- H2O + L histidinylhistidine -> 2 L-Histidine in the default. Aminopeptidase  His His, encoded by I6I72_RS11485 [I6I72_11485].
- ATP + H2O + L-Histidine -> ADP + H+ + L-Histidine + Phosphate in the default. L-histidine transport via ABC system (EC 3.6.3.21), encoded by I6I72_RS12860 [I6I72_12860] or I6I72_RS13285 [I6I72_13285] or I6I72_RS13280 [I6I72_13280]. Rhea 29891, 29892; MetaNetX MNXR100644.
- H2O + 2-hydroxy-6-ketononatrienedioate -> Fumarate + H+ + 2-Oxopent-4-enoate in the default. 2-hydroxy-6-ketononotrienedioate hydrolase (EC 3.7.1.14), no gene assigned. MetaNetX MNXR138519.
- H2O + 2-Oxopent-4-enoate -> 4-Hydroxy-2-oxopentanoate in the default. 2-oxopent-4-enoate hydratase (EC 4.2.1.80), encoded by hpaH [I6I72_07460]. Rhea 22580, 22581; MetaNetX MNXR126136.
- 4-Amino-5-hydroxymethyl-2-methylpyrimidine + ATP + H2O -> 4-Amino-5-hydroxymethyl-2-methylpyrimidine + ADP + H+ + Phosphate in the default. Hydroxymethl pyrimidine phosphate ABC transport, encoded by I6I72_RS04935 [I6I72_04935] and I6I72_RS04940 [I6I72_04940].
- Sodium (na1_e) + Succinate (succ_e) -> Sodium (na1_c) + Succinate (succ_c) in the default. Na+/succinate symporter, encoded by I6I72_RS06415 [I6I72_06415].
- 4-Hydroxyphenylacetate (4hphac_e) + H+ (h_e) -> 4-Hydroxyphenylacetate (4hphac_c) + H+ (h_c) in the default. Ydroxyphenylacetate transport in via proton symporter, no gene assigned. MetaNetX MNXR95020.
- 4-Hydroxyphenylacetate + H+ + NADH + O2 -> 3-4-Dihydroxyphenylacetate + H2O + NAD+ in the default. 4 hydroxyphenylacetate 3 monooxygenase nadh (EC 1.14.14.9), no gene assigned. MetaNetX MNXR95019.
- 3-Phosphohydroxypyruvate + H2O -> Hydroxypyruvate + Phosphate in the default. 3-phosphohydroxypyruvate phosphatase, encoded by I6I72_RS06005 [I6I72_06005].
- H+ (h_e) + Hypoxanthine (hxan_e) -> H+ (h_c) + Hypoxanthine (hxan_c) in the default. Hypoxanthine reversible transport via proton symport, encoded by I6I72_RS03030 [I6I72_03030]. MetaNetX MNXR100748.
- Hexanoate (n-C6:0) (hxa_e) <-> Hexanoate (n-C6:0) (hxa_p) in the default. Hexanoate transport via diffusion (extracellular to periplasm), no gene assigned. MetaNetX MNXR100750.
- ATP + CoA + H+ + Hexanoate (n-C6:0) -> AMP + H+ + Hexanoyl-CoA (n-C6:0CoA) + Diphosphate in the default. Fatty-acid-CoA ligase (hexanoate transport via vectoral Co-A coupling), encoded by I6I72_RS05385 [I6I72_05385] or I6I72_RS05395 [I6I72_05395]. MetaNetX MNXR99204.
- ATP + H2O + L-Isoleucine -> ADP + H+ + L-Isoleucine + Phosphate in the default. L-isoleucine transport via ABC system, encoded by I6I72_RS12860 [I6I72_12860] or I6I72_RS13285 [I6I72_13285] or I6I72_RS13280 [I6I72_13280]. Rhea 29819, 29820; MetaNetX MNXR100821.
- H+ (h_e) + L-Isoleucine (ile__L_e) -> H+ (h_c) + L-Isoleucine (ile__L_c) in the default. L isoleucine reversible transport via proton symport, encoded by I6I72_RS07355 [I6I72_07355] or brnQ [I6I72_10820] or (I6I72_RS07350 [I6I72_07350] and I6I72_RS07355 [I6I72_07355]). MetaNetX MNXR100822.
- L-Isoleucine (ile__L_e) <-> L-Isoleucine (ile__L_p) in the default. L-isoleucine transport via diffusion (extracellular to periplasm), no gene assigned. MetaNetX MNXR100824.
- ATP + H2O + L-Isoleucine -> ADP + H+ + L-Isoleucine + Phosphate in the default. L-isoleucine transport via ABC system (periplasm), encoded by I6I72_RS12860 [I6I72_12860] or gluA [I6I72_12500]. Rhea 29819, 29820; MetaNetX MNXR100821.
- H+ (h_p) + Indole (indole_c) -> H+ (h_c) + Indole (indole_e) in the default. Indole transport out via proton antiport  cytosolexternal, encoded by I6I72_RS12860 [I6I72_12860].
- Myo-Inositol (inost_e) <-> Myo-Inositol (inost_c) in the default. Myo-Inositol transport (transport mechanism unknown - evidence from biolog data), no gene assigned.
- ATP + H2O + Myo-Inositol -> ADP + H+ + Myo-Inositol + Phosphate in the default. Inositol transport in via ABC transport, encoded by I6I72_RS12860 [I6I72_12860]. MetaNetX MNXR100846.
- H+ (h_e) + Myo-Inositol (inost_e) -> H+ (h_c) + Myo-Inositol (inost_c) in the default. Inositol transport in via proton symport, encoded by I6I72_RS09815 [I6I72_09815]. MetaNetX MNXR100841.
- L-alanine-L-glutamate (LalaLglu_e) <-> L-alanine-L-glutamate (LalaLglu_p) in the default. L-alanyl-L-glutamate transport via diffusion (extracellular to periplasm), no gene assigned. Rhea 35135, 35136; MetaNetX MNXR101005.
- L-alanine-L-glutamate + ATP + H2O -> L-alanine-L-glutamate + ADP + H+ + Phosphate in the default. L Alaninylglutamate  LalaLglu  transport via ABC system  periplasm, encoded by (I6I72_RS10795 [I6I72_10795] and I6I72_RS10800 [I6I72_10800]) or (I6I72_RS10795 [I6I72_10795] and I6I72_RS10800 [I6I72_10800] and I6I72_RS10805 [I6I72_10805]).
- L-alanine-L-glutamate + H2O -> L-Alanine + L-Glutamate in the default. L-alanyl-gamma-L-glutamate peptidase (EC 3.4.13.18), encoded by I6I72_RS11485 [I6I72_11485]. Rhea 29335, 29336; MetaNetX MNXR101011.
- H+ (h_e) + Lactose (lcts_e) -> H+ (h_c) + Lactose (lcts_c) in the default. Lactose transport via proton symport, no gene assigned. Rhea 28867, 28868; MetaNetX MNXR101025.
- H+ (h_p) + Lactose (lcts_c) -> H+ (h_c) + Lactose (lcts_p) in the default. Lactose transport via proton aniport (periplasm), encoded by I6I72_RS04165 [I6I72_04165]. Rhea 28863, 28864; MetaNetX MNXR101026.